A KEGG module

Reaction steps
1. GTP => Formamidopyrimidine nucleoside triphosphate. GTP + H2O <=> Formamidopyrimidine nucleoside triphosphate (R00428, EC 3.5.4.16); catalysed by GTP cyclohydrolase IA (GCH1, folE, K01495), GTP cyclohydrolase IB (folE2, K09007), GTP cyclohydrolase I (K22391). Genes: human GCH1; budding yeast FOL2; Arabidopsis AT3G07270; E. coli folE.
2. Formamidopyrimidine nucleoside triphosphate => 2,5-Diaminopyrimidine nucleoside triphosphate. Formamidopyrimidine nucleoside triphosphate + H2O <=> 2,5-Diaminopyrimidine nucleoside triphosphate + Formate (R05046, EC 3.5.4.16); catalysed by GTP cyclohydrolase IA (GCH1, folE, K01495), GTP cyclohydrolase IB (folE2, K09007), GTP cyclohydrolase I (K22391). Genes: human GCH1; budding yeast FOL2; Arabidopsis AT3G07270; E. coli folE.
3. 2,5-Diaminopyrimidine nucleoside triphosphate => 2,5-Diamino-6-(5'-triphosphoryl-3',4'-trihydroxy-2'-oxopentyl)-amino-4-oxopyrimidine. 2,5-Diaminopyrimidine nucleoside triphosphate <=> 2,5-Diamino-6-(5'-triphosphoryl-3',4'-trihydroxy-2'-oxopentyl)-amino-4-oxopyrimidine (R05048, EC 3.5.4.16); catalysed by GTP cyclohydrolase IA (GCH1, folE, K01495), GTP cyclohydrolase IB (folE2, K09007), GTP cyclohydrolase I (K22391). Genes: human GCH1; budding yeast FOL2; Arabidopsis AT3G07270; E. coli folE.
4. 2,5-Diamino-6-(5'-triphosphoryl-3',4'-trihydroxy-2'-oxopentyl)-amino-4-oxopyrimidine => 7,8-Dihydroneopterin 3'-triphosphate. 7,8-Dihydroneopterin 3'-triphosphate + H2O <=> 2,5-Diamino-6-(5'-triphosphoryl-3',4'-trihydroxy-2'-oxopentyl)-amino-4-oxopyrimidine (R04639, EC 3.5.4.16); catalysed by GTP cyclohydrolase IA (GCH1, folE, K01495), GTP cyclohydrolase IB (folE2, K09007), GTP cyclohydrolase I (K22391). Genes: human GCH1; budding yeast FOL2; Arabidopsis AT3G07270; E. coli folE.
5. 7,8-Dihydroneopterin 3'-triphosphate => Dihydroneopterin phosphate. 7,8-Dihydroneopterin 3'-triphosphate + H2O <=> Dihydroneopterin phosphate + Diphosphate (R04638, EC 3.6.1.67); catalysed by dihydroneopterin triphosphate diphosphatase (nudB, ntpA, K08310), dihydroneopterin triphosphate pyrophosphohydrolase (folQ, K19965). Genes: E. coli nudB.
6. Dihydroneopterin phosphate => 7,8-Dihydroneopterin. 7,8-Dihydroneopterin + Orthophosphate <=> Dihydroneopterin phosphate + H2O (R04621, EC 3.6.1.-).
* Alternative to steps 5-6: 7,8-Dihydroneopterin 3'-triphosphate => 7,8-Dihydroneopterin. 7,8-Dihydroneopterin 3'-triphosphate + 3 H2O <=> 7,8-Dihydroneopterin + 3 Orthophosphate (R04620, EC 3.1.3.1); catalysed by alkaline phosphatase (ALP, phoA, K01077), alkaline phosphatase D (phoD, K01113). Genes: human ALPI, ALPL, ALPP, ALPG; budding yeast PHO8; Arabidopsis AT5G42370; E. coli phoA.
7. 7,8-Dihydroneopterin => 6-(Hydroxymethyl)-7,8-dihydropterin. 7,8-Dihydroneopterin <=> Glycolaldehyde + 6-(Hydroxymethyl)-7,8-dihydropterin (R03504, EC 4.1.2.25); catalysed by 7,8-dihydroneopterin aldolase/epimerase/oxygenase (folB, K01633), dihydroneopterin aldolase / 2-amino-4-hydroxy-6-hydroxymethyldihydropteridine diphosphokinase / dihydropteroate synthase (FOL1, K13939), dihydroneopterin aldolase / 2-amino-4-hydroxy-6-hydroxymethyldihydropteridine diphosphokinase (sulD, K13940). Genes: budding yeast FOL1; Arabidopsis FOLB1, FOLB3, FOLB2; E. coli folB.
8. 6-(Hydroxymethyl)-7,8-dihydropterin => 6-Hydroxymethyl-7,8-dihydropterin diphosphate. ATP + 6-(Hydroxymethyl)-7,8-dihydropterin <=> AMP + 6-Hydroxymethyl-7,8-dihydropterin diphosphate (R03503, EC 2.7.6.3); catalysed by 2-amino-4-hydroxy-6-hydroxymethyldihydropteridine diphosphokinase (folK, K00950), dihydroneopterin aldolase / 2-amino-4-hydroxy-6-hydroxymethyldihydropteridine diphosphokinase / dihydropteroate synthase (FOL1, K13939), dihydroneopterin aldolase / 2-amino-4-hydroxy-6-hydroxymethyldihydropteridine diphosphokinase (sulD, K13940), 2-amino-4-hydroxy-6-hydroxymethyldihydropteridine diphosphokinase / dihydropteroate synthase (folKP, K13941). Genes: budding yeast FOL1; Arabidopsis AT1G69190, AT4G30000; E. coli folK.
9. From the product of step 7: 6-(Hydroxymethyl)-7,8-dihydropterin => Dihydropteroate. 6-(Hydroxymethyl)-7,8-dihydropterin + 4-Aminobenzoate <=> Dihydropteroate + H2O (R03066, EC 2.5.1.15); catalysed by dihydropteroate synthase (folP, K00796), dihydroneopterin aldolase / 2-amino-4-hydroxy-6-hydroxymethyldihydropteridine diphosphokinase / dihydropteroate synthase (FOL1, K13939), 2-amino-4-hydroxy-6-hydroxymethyldihydropteridine diphosphokinase / dihydropteroate synthase (folKP, K13941). Genes: budding yeast FOL1; Arabidopsis AT1G69190, AT4G30000; E. coli folP.
10. From the product of step 8: 6-Hydroxymethyl-7,8-dihydropterin diphosphate => Dihydropteroate. 6-Hydroxymethyl-7,8-dihydropterin diphosphate + 4-Aminobenzoate <=> Diphosphate + Dihydropteroate (R03067, EC 2.5.1.15); catalysed by dihydropteroate synthase (folP, K00796), dihydroneopterin aldolase / 2-amino-4-hydroxy-6-hydroxymethyldihydropteridine diphosphokinase / dihydropteroate synthase (FOL1, K13939), 2-amino-4-hydroxy-6-hydroxymethyldihydropteridine diphosphokinase / dihydropteroate synthase (folKP, K13941). Genes: budding yeast FOL1; Arabidopsis AT1G69190, AT4G30000; E. coli folP.
11. Dihydropteroate => Dihydrofolate. ATP + Dihydropteroate + L-Glutamate <=> ADP + Orthophosphate + Dihydrofolate (R02237, EC 6.3.2.12, 6.3.2.17); catalysed by dihydrofolate synthase / folylpolyglutamate synthase (folC, K11754), dihydrofolate synthase (DHFS, K20457). Genes: budding yeast RMA1, FOL3; Arabidopsis GLA1; E. coli folC.
12. Dihydrofolate => Tetrahydrofolate. Tetrahydrofolate + NAD+ <=> Dihydrofolate + NADH + H+ (R00936, EC 1.5.1.3); catalysed by dihydrofolate reductase (DHFR, folA, K00287), dihydrofolate reductase / thymidylate synthase (DHFR-TS, K13998). Genes: human DHFR, DHFR2; budding yeast DFR1; Arabidopsis THY-1, AT2G21550, THY-2; E. coli folA. Alternatively: Tetrahydrofolate + NADP+ <=> Dihydrofolate + NADPH + H+ (R00939, EC 1.5.1.3); catalysed by dihydrofolate reductase (DHFR, folA, K00287), dihydrofolate reductase / thymidylate synthase (DHFR-TS, K13998). Genes: human DHFR, DHFR2; budding yeast DFR1; Arabidopsis THY-1, AT2G21550, THY-2; E. coli folA.

Required orthologs, block by block
1. GTP cyclohydrolase IA (GCH1, folE, K01495) or GTP cyclohydrolase IB (folE2, K09007) or GTP cyclohydrolase I (K22391)
2. alkaline phosphatase (ALP, phoA, K01077) or alkaline phosphatase D (phoD, K01113) or [dihydroneopterin triphosphate diphosphatase (nudB, ntpA, K08310) or dihydroneopterin triphosphate pyrophosphohydrolase (folQ, K19965)]
3. [[dihydroneopterin aldolase / 2-amino-4-hydroxy-6-hydroxymethyldihydropteridine diphosphokinase / dihydropteroate synthase (FOL1, K13939) or [[dihydroneopterin aldolase / 2-amino-4-hydroxy-6-hydroxymethyldihydropteridine diphosphokinase (sulD, K13940) or 7,8-dihydroneopterin aldolase/epimerase/oxygenase (folB, K01633)], then 2-amino-4-hydroxy-6-hydroxymethyldihydropteridine diphosphokinase (folK, K00950)]], then dihydropteroate synthase (folP, K00796)] or [7,8-dihydroneopterin aldolase/epimerase/oxygenase (folB, K01633), then 2-amino-4-hydroxy-6-hydroxymethyldihydropteridine diphosphokinase / dihydropteroate synthase (folKP, K13941)]
4. dihydrofolate synthase / folylpolyglutamate synthase (folC, K11754) or dihydrofolate synthase (DHFS, K20457)
5. dihydrofolate reductase (DHFR, folA, K00287) or dihydrofolate reductase / thymidylate synthase (DHFR-TS, K13998)

Logical definition
(K01495,K09007,K22391) (K01077,K01113,(K08310,K19965)) ((K13939,(K13940,K01633 K00950) K00796),(K01633 K13941)) (K11754,K20457) (K00287,K13998)

Name of this module: Tetrahydrofolate biosynthesis, GTP => THF
KEGG module M00126
Class: Pathway modules > Metabolism of cofactors and vitamins > Cofactor and vitamin metabolism

Pathways
* One carbon pool by folate (map00670)
* Folate biosynthesis (map00790)
* Metabolic pathways (map01100)
* Biosynthesis of cofactors (map01240)
